AGAP7P (Homo sapiens): relations recorded in Comparative Toxicogenomics Database
This database curates links between chemicals and genes. Its gene-to-gene pairs are inferred by rule, often only because both genes are linked to the same chemical, so the cited papers may not show a direct effect.

AGAP7P has its expression controlled by INS [PMID 28628672].
AGAP7P is affected by 3-isobutyl-1-methyl-7H-xanthine [PMID 28628672]; 4,4'-sulfonyldiphenol [PMID 28628672]; asbestos [PMID 17297452]; bisphenol A [PMID 28628672]; bisphenol F [PMID 28628672]; cadmium atom [PMID 24376830]; dexamethasone [PMID 28628672]; indometacin [PMID 28628672]; sunitinib [PMID 31533062].